One subsystem of OptFlux repository model iIN800, a genome-scale metabolic model of Saccharomyces cerevisiae S288C: 3 reactions and 3 genes.

reaction | equation | compartment | EC | gene rule | PMID
Formate dehydrogenase 2 | formate_CH2O2 + NAD(+)_C21H27N7O14P2 => NADH_C21H29N7O14P2 + CO2_CO2 | cytosol | 1.2.1.2 | YPL276W | -
Formate dehydrogenase 2 | formate_CH2O2 + NAD(+)_C21H27N7O14P2 => NADH_C21H29N7O14P2 + CO2_CO2 | cytosol | 1.2.1.2 | FDH2 [YPL275W] | -
Formate dehydrogenase 1 | formate_CH2O2 + NAD(+)_C21H27N7O14P2 => NADH_C21H29N7O14P2 + CO2_CO2 | cytosol | 1.2.1.2 | FDH1 [YOR388C] | -

Genes: YPL276W, FDH2, FDH1

Subsystem: Methane metabolism